One subsystem of OptFlux repository model iCY1106, a genome-scale metabolic model of an organism that the file does not name: 7 reactions and 66 genes.

1. H+-exporting ATPase, EC 3.6.3.6
   adenosine 5'-triphosphate [cytoplasm] + 3 H+ [cytoplasm] + H2O [cytoplasm] → adenosine 5'-diphosphate [cytoplasm] + orthophosphate [cytoplasm] + 4 H+ [extracellular]
   Genes: (MA-055-17) or (MA-055-303) or (MA-073-424) or (MA-153-117) or (MA-184-481) or (MA-190-48) or (MA-067-381)

2. Inorganic diphosphatase, EC 3.6.1.1
   H2O + diphosphate → 2 orthophosphate  (cytoplasm)
   Genes: (MA-213-580) or (MA-334-59)

3. polyphosphate kinase, EC 2.7.4.1
   H+ + H2O + Triphosphate ⇌ orthophosphate + diphosphate  (cytoplasm)
   Genes: MA-073-658

4. NADH-ubiquinone oxidoreductase (respirer chain), complex I, EC 1.6.5.3, 1.6.99.3
   NADH [mitochondrion] + 5 H+ [mitochondrion] + ubiquinone [mitochondrion] → 4 H+ [cytoplasm] + nad+ [mitochondrion] + ubiquinol [mitochondrion]
   Genes: (MA-112-88) or (MA-268-169) or (MA-072-91) or (MA-073-417) or (MA-118-5) or (MA-139-61) or (MA-213-515) or (MA-297-408) or (MA-182-345) or (MA-101-486) or (MA-120-24) or (MA-101-468) or (MA-153-311) or (MA-317-5) or (MA-189-251) or (MA-073-417) or (MA-268-77) or (MA-213-277) or (MA-090-524) or (MA-297-480) or (MA-055-284) or (MA-120-125) or (MA-268-63) or (MA-055-232) or (MA-213-85) or (MA-334-565)

5. ubiquinol-cytochrome-c reductase (complex III), EC 1.10.2.2
   2 H+ [mitochondrion] + ubiquinol [mitochondrion] + 2 ferricytochrome c [mitochondrion] → 4 H+ [cytoplasm] + ubiquinone [mitochondrion] + 2 ferrocytochrome c [mitochondrion]
   Genes: (MA-268-59) or (MA-323-195) or (MA-182-97 and MA-184-175)

6. H+-exporting ATPase, EC 3.6.3.6
   adenosine 5'-triphosphate [mitochondrion] + 3 H+ [mitochondrion] + H2O [mitochondrion] → 4 H+ [cytoplasm] + orthophosphate [mitochondrion] + adenosine 5'-diphosphate [mitochondrion]
   Genes: MA-067-381

7. ATP synthesis(F type), H+-transporting two-sector ATPase, EC 3.6.3.14
   3.88 H+ [cytoplasm] + orthophosphate [mitochondrion] + adenosine 5'-diphosphate [mitochondrion] → adenosine 5'-triphosphate [mitochondrion] + 3.88 H+ [mitochondrion] + H2O [mitochondrion]
   Genes: MA-067-295 and MA-073-261 and MA-173-110 and MA-326-118 and MA-297-74 and MA-055-271 and MA-112-246 and MA-270-95 and MA-153-205 and MA-055-21 and MA-323-15 and MA-073-551 and MA-213-112 and MA-334-387 and MA-073-63 and MA-162-102 and MA-213-89 and MA-023-21 and MA-334-74 and MA-162-344 and MA-210-220 and MA-334-539 and MA-153-23 and MA-297-95 and MA-101-53 and MA-139-172 and MA-101-502

Subsystem: Energy metabolism:Oxidative phosphorylation